# The HEAT Repeat-containing Protein 5B (HEATR5B) Family (TC 9.B.465)

Transporter Classification Database family. Class 9: Incompletely Characterized Transport Systems; subclass 9.B: Putative transport proteins. 1 transport systems.

9.B.465.1.1  HEATR5B is a component of clathrin-coated vesicles (Hirst et al. 2005. More specifically, it is a omponent of the aftiphilin/p200/gamma-synergin complex, which plays roles in AP1G1/AP-1-mediated protein trafficking including the trafficking of transferrin from early to recycling endosomes, and the membrane trafficking of furin and the lysosomal enzyme cathepsin D between the trans-Golgi network (TGN) and endosomes. It promotes association of Adaptor Protein 1 (AP1) with endosomal membranes independently of dynein. Thus, HEATR5B co-ordinates multiple events in AP1-based trafficking (Madan et al. 2023). Its hydropathy plot reveals many peaks of hydrophobicity (> 10) that could be transmembrane helices although these were not predicted using the WHAT program.
  Example: HEATR5B of Homo sapiens
  Protein: HEATR5B (Q9P2D3) - HEAT repeat-containing protein 5B - Homo sapiens (Human) - Cytoplasm